DNA replication and repair protein RecF (recF, b3700, UniProt P0A7H0)

Organism: Escherichia coli K-12 MG1655
General function: SOS response
Specific function: The RecF protein is involved in DNA metabolism; it is required for DNA replication and normal SOS inducibility. RecF binds preferentially to single-stranded, linear DNA. It also seems to bind ATP.

Gene Ontology:
Function: ATP binding; cytoplasm; DNA replication; DNA synthesis involved in DNA repair; double-strand break repair; response to UV; single-stranded DNA binding; SOS response